PDE3B
Organism: Homo sapiens
Identifier: Q13370
Protein name: cGMP-inhibited 3',5'-cyclic phosphodiesterase 3B

Regulation collected from pathway and interaction resources:
PRKACA (cAMP-dependent protein kinase catalytic subunit alpha) activates PDE3B [CA1, Cui2007, HPRD, HPRD-phos, PhosphoPoint, PhosphoSite, SIGNOR, Wang, iPTMnet, phosphoELM; PMID 2839485, 10454575, 8163498, 8626720, 17255105, 26031333]
AKT1 (RAC-alpha serine/threonine-protein kinase) activates PDE3B [HPRD, HPRD-phos, NetworKIN, PhosphoPoint, PhosphoSite, SIGNOR, Wang, iPTMnet, phosphoELM; PMID 10454575, 18669648, 17570479, 8163498, 8626720]
IKBKE (Inhibitor of nuclear factor kappa-B kinase subunit epsilon) activates PDE3B [REACH, SIGNOR, Sparser; PMID 24368730, 29425491]
AKT2 (RAC-beta serine/threonine-protein kinase) activates PDE3B [REACH, Reactome, Sparser, Wang; PMID 32168372]
Signalling regulators without a cited paper, each activates PDE3B: AKT3 [Cui2007, KEGG, Wang]
Signalling regulators without a cited paper, each acts on PDE3B: PRKX [HPRD, PhosphoSite, Wang, phosphoELM]; PRKY [HPRD, PhosphoSite, phosphoELM]
FOXP3 (Forkhead box protein P3) regulates transcription of PDE3B [HTRIdb; PMID 20554955]
Phosphorylation at Ser73 by PRKACA [PhosphoSite]
Phosphorylation at Ser295 by AKT1 [HPRD, KEA, PhosphoSite, SIGNOR; PMID 10454575]
Phosphorylation at Ser296 by PRKACA [PhosphoSite]
Phosphorylation at Ser318 by AKT1 [HPRD, KEA, PhosphoSite, SIGNOR, phosphoELM; PMID 10454575, 8163498, 8626720]; PRKACA [HPRD, KEA, PhosphoSite, phosphoELM; PMID 10454575, 8163498, 8626720]; PRKX [HPRD, PhosphoSite, phosphoELM]; PRKY [HPRD, PhosphoSite, phosphoELM]
Phosphorylation at Ser442 by AKT1 [HPRD, KEA, PhosphoSite, phosphoELM; PMID 10454575, 18669648]; PRKACA [SIGNOR; PMID 8163498]

Intercellular roles and location: intracellular, receptor, transmembrane
NetPath pathways: Leptin